Data on one enzyme class from the literature (BRENDA)
Natural substrates and products in Euglena gracilis: pyruvate + CoA + NADP+ <=> acetyl-CoA + CO2 + NADPH [Inui 1991, Inui 1990, Inui 1989, Inui 1987, Inui 1985, Inui 1984, Nakazawa 2000]; pyruvate + CoA + NADP+ -> acetyl-CoA + CO2 + NADPH [Nakazawa 2003]
Substrates and products in Euglena gracilis: pyruvate + CoA + NADP+ <=> acetyl-CoA + CO2 + NADPH (NADP+ can be substituted by methyl viologen) [Inui 1990, Inui 1987]; pyruvate + CoA + methyl viologen <=> acetyl-CoA + CO2 + reduced methyl viologen [Inui 1989]; 2-oxobutyrate + CoA + NADP+ -> propionyl-CoA + CO2 + NADPH [Inui 1987]; 3-hydroxypyruvate + CoA + NADP+ -> hydoxyacetyl-CoA + CO2 + NADPH [Inui 1987]; oxaloacetate + CoA + NADP+ -> ? + CO2 + NADPH [Inui 1987]; pyruvate + CoA + NADP+ <=> acetyl-CoA + CO2 + NADPH (NADP+ can be substituted by benzyl viologen) [Inui 1987]; pyruvate + CoA + NADP+ <=> acetyl-CoA + CO2 + NADPH (reverse reaction 2% of forward reaction) [Inui 1987]
Cofactors in Euglena gracilis: FAD [Inui 1991, Inui 1987, Inui 1984, Nakazawa 2000]; NADP+ [Inui 1991, Nakazawa 2003]; thiamine diphosphate [Inui 1991, Inui 1987, Inui 1984]; NADP+ (not NAD+) [Inui 1989, Inui 1987, Inui 1984, Nakazawa 2000]
Metals and ions in Euglena gracilis: Fe (iron-sulfur cluster) [Inui 1991, Nakazawa 2000]; Fe (4 mol per mol subunit) [Inui 1987]
Activators (+) in Euglena gracilis: thiamine diphosphate (dependent on) [Nakazawa 2003]
Inhibitors (-) in Euglena gracilis: 2',5'-ADP [Inui 1989]; 2',5'-ATP-ribose [Inui 1989]; CO2 (product inhibition) [Inui 1989]; Quinacrine [Inui 1989]; not arsenite [Inui 1987]
KM in Euglena gracilis: kinetic mechanism [Inui 1989]; 0.0066 mM for CoA (with NADP+) [Inui 1989]; 0.0081 mM for CoA (with methyl viologen) [Inui 1989]; 0.027 mM for pyruvate (with NADP+) [Inui 1989]; 0.028 mM for NADP+ [Inui 1989]; 0.033 mM for pyruvate (with methyl viologen) [Inui 1989]; 0.068 mM for methyl viologen [Inui 1989]; 0.008 mM for CoA [Inui 1987]; 0.03 mM for NADP+ [Inui 1987]; 0.21 mM for pyruvate [Inui 1987]
Specific activity in Euglena gracilis: 0.134 µmol/min/mg [Inui 1990]; 15.3 µmol/min/mg [Inui 1989]; 0.93 µmol/min/mg (3-hydroxypyruvate) [Inui 1987]; 2.36 µmol/min/mg (2-oxobutyrate) [Inui 1987]; 2.6 µmol/min/mg (oxaloacetate) [Inui 1987]; 14.3 µmol/min/mg (pyruvate) [Inui 1987]
Localisation in Euglena gracilis: mitochondrion [Inui 1991, Inui 1985, Inui 1984, Nakazawa 2000, Nakazawa 2003]
Subunits in Euglena gracilis: dimer (2 * 166000, SDS-PAGE) [Inui 1987]; dimer (2 * 195000, calculation from sequence) [Nakazawa 2000]; dimer (2 * 190000, SDS-PAGE) [Nakazawa 2003]
Molecular weight in Euglena gracilis: 309000 Da (gel filtration) [Inui 1991, Inui 1987]; 309000 Da (II. NADPH-diaphorase fragment with associated FAD) [Inui 1991]; 309000 Da (I. methyl viologen-pyruvate dehydrogenase fragment with iron-sulfur cluster) [Inui 1991, Inui 1987]; 309000 Da (two covalently linked domains) [Inui 1991, Inui 1987]; 166000 Da (2 * 166000, SDS-PAGE) [Inui 1987]; 195000 Da (2 * 195000, calculation from sequence) [Nakazawa 2000]; 190000 Da (2 * 190000, SDS-PAGE) [Nakazawa 2003]; 320000 Da (gel filtration) [Nakazawa 2003]
pH optimum in Euglena gracilis: 7.5 [Inui 1987]
Temperature optimum in Euglena gracilis: 40 °C [Inui 1987]
Stability in Euglena gracilis: the enzyme is stabilized by its cofactor, thiamine diphosphate, in mitochondria of Euglena gracilis [Nakazawa 2003]
Oxidation stability in Euglena gracilis: O2 leads to rapid inactivation [Inui 1991, Inui 1990, Inui 1987, Inui 1984]
Purification in Euglena gracilis: partial [Lochmeyer 1990]
Localisation in Cryptosporidium parvum: cytoplasm (confirmed by immuno fluorescence microscopy) [Ctrnacta 2006]
Molecular weight in Cryptosporidium parvum: 217000 Da (calculated from cDNA) [Ctrnacta 2006]
Specific activity in Moniliella megachiliensis: 0.06 µmol/min/mg [Sawada 2009]
Function in Moniliella megachiliensis: physiological function (part of citric acid cycle) [Sawada 2009]

Enzyme: EC 1.2.1.51: pyruvate dehydrogenase (NADP+).
Synonyms: CpPNO, PDH, pyruvate dehydrogenase, pyruvate:NADP+ oxidoreductase
BRENDA pathways: acetate fermentation; oxidative decarboxylation of pyruvate
MetaCyc pathways: pyruvate decarboxylation to acetyl CoA II
Protein in Euglena gracilis: studied in [Inui 1991, Inui 1990, Inui 1989, Inui 1987, Inui 1985, Inui 1984, Lochmeyer 1990, Nakazawa 2003]; PNO (Q94IN5) [Nakazawa 2000]
Names used in Euglena gracilis: pyruvate:NADP+ oxidoreductase [Nakazawa 2003]
Protein in Cryptosporidium parvum: studied in [Ctrnacta 2006]
Names used in Cryptosporidium parvum: CpPNO [Ctrnacta 2006]; pyruvate:NADP+ oxidoreductase [Ctrnacta 2006]
Protein in Moniliella megachiliensis: and strain 124A [Sawada 2009]
Names used in Moniliella megachiliensis: PDH [Sawada 2009]; pyruvate dehydrogenase [Sawada 2009]
Protein in Moniliella megachiliensis SN-G42: and strain 124A [Sawada 2009]

References:
[Inui 1991] Inui, H.; Yamaji, R.; Saidoh, H.; Miyatake, K.; Nakano, Y.; Kitaoka, S. Pyruvate:NADP+ oxidoreductase from Euglena gracilis: limited proteolysis of the enzyme with trypsin (1991), Arch. Biochem. Biophys., 286, 270-276.
[Inui 1990] Inui, H.; Miyatake, K.; Nakano, Y.; Kitaoka, S. Pyruvate: NADP+ oxidoreductase from Euglena gracilis: mechanism of O2-inactivation of the enzyme and its stability in the aerobe (1990), Arch. Biochem. Biophys., 280, 292-298.
[Inui 1989] Inui, H.; Miyatake, K.; Nakano, Y.; Kitaoka, S. Pyruvate: NADP+ oxidoreductase from Euglena gracilis: the kinetic properties of the enzyme (1989), Arch. Biochem. Biophys., 274, 434-442.
[Inui 1987] Inui, H.; Ono, K.; Miyatake, K.; Nakano, Y.; Kitaoka, S. Purification and characterization of pyruvate:NADP+ oxidoreductase in Euglena gracilis (1987), J. Biol. Chem., 262, 9130-9135.
[Inui 1985] Inui, H.; Miyatake, K.; Nakano, Y.; Kitaoka, S. The physiological role of oxygen-sensitive pyruvate dehydrogenase in mitochondrial fatty acid synthesis in Euglena gracilis (1985), Arch. Biochem. Biophys., 237, 423-429.
[Inui 1984] Inui, H.; Miyatake, K.; Nakano, Y.; Kitaoka, S. Occurrence of oxygen-sensitive, NADP+-dependent pyruvate dehydrogenase in mitochondria of Euglena gracilis (1984), J. Biochem., 96, 931-934.
[Nakazawa 2000] Nakazawa, M.; Inui, H.; Yamaji, R.; Yamamoto, T.; Takenaka, S.; Ueda, M.; Nakano, Y.; Miyatake, K. The origin of pyruvate: NADP oxidoreductase in mitochondria of Euglena gracilis (2000), FEBS Lett., 479, 155-156.
[Lochmeyer 1990] Lochmeyer, C.; Fuchs, G. NADP+-specific 2-oxoglutarate dehydrogenase in denitrifying Pseudomonas species (1990), Arch. Microbiol., 153, 226-229.
[Nakazawa 2003] Nakazawa, M.; Takenaka, S.; Ueda, M.; Inui, H.; Nakano, Y.; Miyatake, K. Pyruvate:NADP+ oxidoreductase is stabilized by its cofactor, thiamin pyrophosphate, in mitochondria of Euglena gracilis (2003), Arch. Biochem. Biophys., 411, 183-188.
[Ctrnacta 2006] Ctrnacta, V.; Ault, J.G.; Stejskal, F.; Keithly, J.S. Localization of pyruvate:NADP+ oxidoreductase in sporozoites of Cryptosporidium parvum (2006), J. Eukaryot. Microbiol., 53, 225-231.
[Sawada 2009] Sawada, K.; Taki, A.; Yamakawa, T.; Seki, M. Key role for transketolase activity in erythritol production by Trichosporonoides megachiliensis SN-G42 (2009), J. Biosci. Bioeng., 108, 385-390.